Diethylhexyl Phthalate
Macaca mulatta, Comparative Toxicogenomics Database, MeSH D004051

Diethylhexyl Phthalate results in decreased expression of mRNA:
- ADM, ANKRD1, B2M, BHLHE40, BHLHE41, CAV1, CBX3, CCDC184, CEBPZ, CNN1, CRKL, DNAJC10, DNTTIP2, EGLN1, GTF3C6, H2AC6, H4C3, HK2, HMGCS1, HSPH1, IDI1, IGFBP5, INSIG2, KDM3A, LNPEP, MDN1, METAP2, MKRN3, MPHOSPH10, MPO, NAMPT, ONECUT1, PALM2AKAP2, PTPRB, RABGGTB, RIMKLA, SERPINB6, SERPINE1, SLFN5, SLTM, SMC2, SPP1, STC1, TFRC, THBS1, TP53, VPS26B, YES1 (PMID 27614199)
- ASS1, C1ORF116, CDH13, CEACAM6, COL5A1, COTL1, CYP3A5, DEFB1, DTX3L, DUSP6, EGLN3, EGR1, FOS, FOSB, GPRC5B, HAND1, HLA-F, HOXA1, IFI27, IGF2BP2, INHBA, INSL4, KLF7, KRT17, KRT24, LVRN, MAP1B, MME, NEXN, NFKBIZ, PARP9, PDZRN3, PSG3, RASGRF2, RBM41, RPP40, SCEL, SGK1, SORBS2, SPRR1B, TP53INP2, WNT7A (PMID 29505797)
- INSL3, STAR (PMID 25450860)

Diethylhexyl Phthalate results in increased expression of mRNA:
- ARL4D, C19ORF12, CA9, CALCRL, FAIM, GSTK1, PARP12, RPUSD3, SH3BGRL3, YPEL4, ZGRF1, ZNF280D (PMID 27614199)
- DND1, FOXO4, FRAS1, HMCN1, LHFPL1, LRIG3, TRIL (PMID 29505797)
- CYP17A1 (PMID 25450860)
